PEX12, Peroxisome biogenesis protein 12 (Arabidopsis thaliana)

Lipid-related gene in the LIPID MAPS Proteome Database (LMP010762). Gene ID 819602. UniProt Q9M841.

Synonyms: ABERRANT PEROXISOME MORPHOLOGY 4; APM4; ATPEX12; peroxin-12; PEROXIN-12; PEX12; T27C4.11; T27C4_11
Alternate names: Peroxisome biogenesis protein 12
Summary: RING finger protein involved in peroxisome biogenesis. Also involved in peroxisomal import of nitric oxide synthase.
Disruption Phenotype: Embryo lethality at the heart stage. {ECO:0000269 PubMed:16113209}.
Function: Required for peroxisome biogenesis and for PTS1- and PTS2-dependent protein import into peroxisomes. Essential for the peroxisomal targeting of PEX7. Required for the export/release of receptors on the peroxisome membrane. Acts as an E3 ubiquitin- protein ligase involved in monoubiquitination of PEX5. {ECO:0000269 PubMed:16113209, ECO:0000269 PubMed:16813573, ECO:0000269 PubMed:17478547, ECO:0000269 PubMed:19594707, ECO:0000269 PubMed:20679226, ECO:0000269 PubMed:23336935}.
Similarity: Belongs to the pex2/pex10/pex12 family. {ECO:0000305}.
Similarity: Contains 1 RING-type zinc finger. {ECO:0000305}.
Subcellular Location: Peroxisome membrane {ECO:0000305}; Multi- pass membrane protein {ECO:0000305}.
Subunit: Interacts (via C-terminus) with PEX7. Interacts with DSK2a and DSK2b. {ECO:0000269 PubMed:19594707, ECO:0000269 PubMed:23336935}.
Tissue Specificity: Expressed in young seedlings, roots, leaves, seeds and flowers. {ECO:0000269 PubMed:16113209}.
KEGG pathways: Peroxisome
GO function: ubiquitin-protein transferase activity (IDA); zinc ion binding (IEA)
GO process: embryonic morphogenesis (IMP); fatty acid beta-oxidation (IMP); peroxisome organization (IMP); protein import into peroxisome matrix (IDA); protein monoubiquitination (IDA)
GO component: integral component of peroxisomal membrane (IEA); peroxisomal membrane (IDA); peroxisome (IDA)
Domains: Peroxisome assembly protein 12; Pex, N-terminal; Zinc finger, RING-type; Zinc finger, RING/FYVE/PHD-type